RhoGAPs (Rho/Rac/Cdc42-like GTPase activating (RhoGAP) proteins)
Signalling relations curated in SPIKE. Organism: Homo sapiens.

Family with members: ARHGAP5, ARHGAP22, ARHGAP4, SRGAP1, ARHGAP1, ARHGAP21, ARHGAP6, PIK3R1, ARHGAP24, ARHGAP8, STARD13, ARHGAP12, GMIP, ARHGAP26, ARHGAP25, ARHGAP9, ARHGAP18, ARHGAP29, SRGAP2, ARHGAP19, DLC1, CHN1, ARHGAP15, ARHGAP10, CHN2, ARHGAP23, ARHGAP17, ARHGAP20, SRGAP3, ARHGAP27, PIK3R2, RACGAP1
Downstream: RhoGAPs inhibits (-) Rho GTPases [Southgate 2011, PMID 21565291] [Nahm 2011, PMID 22110359]